MFS transporter, SIT family, siderochrome iron transporter A
KEGG ortholog K29227
Symbol: MIRA
